Nuclear effects of DRD1/PKA pathway and reactive species on postsynaptic neurons
Epigenetic Effects Induced by Methamphetamine and Methamphetamine-Dependent Oxidative Stress. Fiona Limanaqi, et al. Oxid Med Cell Longev. 2018;2018:4982453. PMC6081569, Figure 10

The nuclear effects of DRD1/PKA pathway and reactive species on postsynaptic neurons. The noncanonical DRD1 activation induced by METH produces an overactivation of several kinases, such as ERK1/2, DARPP-32-pT34, CREB, CDK5, and CaMKII. The latter, together with DA- and GLUT-derived reactive species, is shuttled into the nuclear compartment where they carry posttranslational modifications of histones and TFs. These events promote both a relaxation of chromatin structure (yielded by an increase of histone acetyltransferases (HAT)/decrease of histone deacetylases (HDAC)) and increased binding of TFs (such as Elk-1, AP-1, and CREB) at the level of their target gene sequences. These metabolic events eventually translate into an increase expression of IEGs.

Text mining of the figure suggests these Homo sapiens genes: FOSB, ELK1, POLI, CDK5
